A KEGG ortholog group

Pathways:
Nucleotide excision repair (map03420)
Ubiquitin mediated proteolysis (map04120)
Hepatitis B (map05161)
Human immunodeficiency virus 1 infection (map05170)
Viral carcinogenesis (map05203)

Diseases:
Disorders of nucleotide excision repair (H00403)
White-Kernohan syndrome (H02560)

Functional classification:
KEGG Orthology (KO) > Brite Hierarchies > Protein families: genetic information processing > Ubiquitin system
KEGG Orthology (KO) > Brite Hierarchies > Protein families: genetic information processing > DNA repair and recombination proteins
Ubiquitin system > Ubiquitin ligases (E3) > Multi subunit type E3 > Cul4 complex > Adoptor protein
DNA repair and recombination proteins > Eukaryotic type > SSBR (single strand breaks repair) > NER (nucleotide excision repair) > GGR (global genome repair) factors > Cul4-DDB2 complex
DNA repair and recombination proteins > Eukaryotic type > SSBR (single strand breaks repair) > NER (nucleotide excision repair) > TCR (transcription coupled repair) factors > Cul4-CSA complex

Name of this ortholog: DNA damage-binding protein 1
KEGG ortholog K10610
Symbol: DDB1

Genes in model organisms:
Homo sapiens (human): DDB1
Mus musculus (house mouse): Ddb1
Drosophila melanogaster (fruit fly): pic
Caenorhabditis elegans (nematode): ddb-1
Arabidopsis thaliana (thale cress): DDB1A, DDB1B
Rattus norvegicus (rat): Ddb1
Danio rerio (zebrafish): ddb1
Schizosaccharomyces pombe (fission yeast): ddb1
Oryza sativa japonica (Japanese rice): DBB1

References:
Wang H et al. Histone H3 and H4 ubiquitylation by the CUL4-DDB-ROC1 ubiquitin ligase facilitates cellular response to DNA damage. Mol Cell 22:383-94 (2006) doi:10.1016/j.molcel.2006.03.035
Lovejoy CA et al. DDB1 maintains genome integrity through regulation of Cdt1. Mol Cell Biol 26:7977-90 (2006) doi:10.1128/MCB.00819-06
Higa LA et al. CUL4-DDB1 ubiquitin ligase interacts with multiple WD40-repeat proteins and regulates histone methylation. Nat Cell Biol 8:1277-83 (2006) doi:10.1038/ncb1490
Dualan R et al. Chromosomal localization and cDNA cloning of the genes (DDB1 and DDB2) for the p127 and p48 subunits of a human damage-specific DNA binding protein. Genomics 29:62-9 (1995) PMID:8530102
